MNXR133273: glutamate--cysteine ligase

Reaction: L-alpha-Ethyl glutamate + (2S)-2-aminobutanoate + ATP = L-alpha-Ethyl-gamma-glutamyl-L-alpha-aminobutyrate + ADP + phosphate
Not balanced or not checked.
Compounds:
- L-alpha-Ethyl glutamate (MNXM168087; sabiorkM:21271)
- (2S)-2-aminobutanoate (MNXM17054; chebi:74359), C4H9NO2, charge 0, SMILES CC[C@H]([NH3+])C(=O)[O-]
- ATP (MNXM3; chebi:30616), C10H12N5O13P3, charge -4, SMILES NC1=NC=NC2=C1N=CN2[C@@H]1O[C@H](COP(=O)([O-])OP(=O)([O-])OP(=O)([O-])[O-])[C@@H](O)[C@H]1O
- L-alpha-Ethyl-gamma-glutamyl-L-alpha-aminobutyrate (MNXM168088; sabiorkM:21272)
- ADP (MNXM40333; chebi:456216), C10H12N5O10P2, charge -3, SMILES NC1=NC=NC2=C1N=CN2[C@@H]1O[C@H](COP(=O)([O-])OP(=O)([O-])[O-])[C@@H](O)[C@H]1O
- phosphate (MNXM9; chebi:43474), HO4P, charge -2, SMILES [H]OP(=O)([O-])[O-]
EC numbers: 6.3.2.2 (glutamate--cysteine ligase)

The same reaction in each source database:
- SABIO-RK 7199: ATP + L-alpha-Aminobutyrate + L-alpha-Ethyl glutamate = ADP + Phosphate + L-alpha-Ethyl-gamma-glutamyl-L-alpha-aminobutyrate
